MNXR176185: 2-heptyl-4(1H)-quinolone synthase

Reaction: anthraniloyl-CoA + 3-oxodecanoyl-acp = 2-heptyl-4(1H)-quinolone + CO2 + CoA + ACP
Not balanced or not checked.
Compounds:
- anthraniloyl-CoA (MNXM1182; chebi:57331), C28H37N8O17P3S, charge -4, SMILES CC(C)(COP(=O)([O-])OP(=O)([O-])OC[C@H]1O[C@@H](N2C=NC3=C2N=CN=C3N)[C@H](O)[C@@H]1OP(=O)([O-])[O-])[C@@H](O)C(=O)NCCC(=O)NCCSC(=O)C1=CC=CC=C1N
- 3-oxodecanoyl-acp (MNXM728595; seedM:cpd11487)
- 2-heptyl-4(1H)-quinolone (MNXM1364574; chebi:62219), C16H21NO, charge 0, SMILES CCCCCCCC1=CC(=O)C2=CC=CC=C2N1
- CO2 (MNXM13; chebi:16526), CO2, charge 0, SMILES O=C=O
- CoA (MNXM727276; chebi:57287), C21H32N7O16P3S, charge -4, SMILES CC(C)(COP(=O)([O-])OP(=O)([O-])OC[C@H]1O[C@@H](N2C=NC3=C2N=CN=C3N)[C@H](O)[C@@H]1OP(=O)([O-])[O-])[C@@H](O)C(=O)NCCC(=O)NCCS
- ACP (MNXM740696; seedM:cpd11493)

The same reaction in each source database:
- ModelSEED rxn22188 (2-heptyl-4(1H)-quinolone synthase; RXN-11848.c): Anthranilyl-CoA + 3-oxodecanoyl-acp = CoA + CO2 + ACP + 2-heptyl-4(1H)-quinolone
